Diethylhexyl Phthalate
Chrysemys picta, Comparative Toxicogenomics Database, MeSH D004051

Interactions in context:
- Diethylhexyl Phthalate binds to and results in increased activity of THRA protein (PMID 33049310)
